(R)-pantothenate biosynthesis in Escherichia coli O157:H7

Class: Cofactor biosynthesis

Sub-pathway: (R)-pantoate from 3-methyl-2-oxobutanoate
Step 1 of 2: 3-methyl-2-oxobutanoate hydroxymethyltransferase, gene panB (Z0145), UniProt Q8X929, EC 2.1.2.11
  (6R)-5,10-methylene-5,6,7,8-tetrahydrofolate + 3-methyl-2-oxobutanoate + H2O = 2-dehydropantoate + (6S)-5,6,7,8-tetrahydrofolate [RHEA:11824]
  Cofactors: Mg(2+)
  Location: Cytoplasm
  Function: Catalyzes the reversible reaction in which hydroxymethyl group from 5,10-methylenetetrahydrofolate is transferred onto alpha-ketoisovalerate to form ketopantoate.
  Evidence for the pathway: by sequence model
Step 2 of 2: 2-dehydropantoate 2-reductase, gene panE (Z0528), UniProt Q8XE72, EC 1.1.1.169
  (R)-pantoate + NADP(+) = 2-dehydropantoate + NADPH + H(+) [RHEA:16233]
  Location: Cytoplasm
  Function: Catalyzes the NADPH-dependent reduction of ketopantoate into pantoic acid.
  Evidence for the pathway: by similarity

Sub-pathway: beta-alanine from L-aspartate
Step 1 of 1: Aspartate 1-decarboxylase, gene panD (Z0142), UniProt P0A792, EC 4.1.1.11
  L-aspartate + H(+) = beta-alanine + CO2 [RHEA:19497]
  Cofactors: pyruvate
  Location: Cytoplasm
  Evidence for the pathway: by sequence model

Sub-pathway: (R)-pantothenate from (R)-pantoate and beta-alanine
Step 1 of 1: Pantothenate synthetase, gene panC (Z0144), UniProt Q8X930, EC 6.3.2.1
  (R)-pantoate + beta-alanine + ATP = (R)-pantothenate + AMP + diphosphate + H(+) [RHEA:10912]
  Location: Cytoplasm
  Evidence for the pathway: by sequence model
